# dacB to spmB operon

Organism: Bacillus subtilis 168
Source: SubtiWiki

Genes in order:
1. dacB (BSU_23190): penicillin-binding protein 5*, D-alanyl-D-alanine carboxypeptidase
2. spmA (BSU_23180): spore maturation protein (spore core dehydratation)
3. spmB (BSU_23170): spore maturation protein (spore core dehydratation)

Sigma factor: sigE
